MNXR156661: R 3 Hydroxytetradecanoic acid exchange

Reaction: 3 Hydroxytetradecanoic acid (MNXM1092471) [side 1] = 3 Hydroxytetradecanoic acid (MNXM1092471) [side 2]
Mass and charge balanced. Transport between compartments.
Compounds:
- 3 Hydroxytetradecanoic acid (MNXM1092471; biggM:R_3httdca)

The same reaction in each source database:
- BiGG EX_R_3httdca_e (R 3 Hydroxytetradecanoic acid exchange): 3 Hydroxytetradecanoic acid [model boundary] = 3 Hydroxytetradecanoic acid [extracellular]
- BiGG RHA140tex (R 3 Hydroxy acid transport diffusion C140 extracellularperiplasm): 3 Hydroxytetradecanoic acid [extracellular] = 3 Hydroxytetradecanoic acid [periplasm]
- BiGG RHA140tpp (R 3 Hydroxy acid transport diffusion C140 periplasm): 3 Hydroxytetradecanoic acid [cytosol] = 3 Hydroxytetradecanoic acid [periplasm]
